Hs2st1 (MGI:MGI:1346049)
GO-CAM causal activity model. Organism: Mus musculus.

Annotated activities:
- Hs2st1 has heparan sulfate 2-sulfotransferase activity [mutant phenotype: PMID 11457822]
- Hs2st1 acts causally upstream of or within heparin proteoglycan metabolic process [mutant phenotype: PMID 11457822]
- Hs2st1 acts causally upstream of or within heparan sulfate proteoglycan biosynthetic process [mutant phenotype: PMID 11457822]
- Hs2st1 acts causally upstream of or within ureteric bud formation (results in formation of anatomical entity yolk sac cavity) [mutant phenotype: PMID 9637690]